Relations of Homo sapiens REG3A in Comparative Toxicogenomics Database, through Pathway Commons
Pathway Commons computed the links between genes from records about chemicals. Many just mean that two genes share a chemical or a treatment in the cited papers.

REG3A changes the state of CASP3 [PMID 37209277]; IL1B [PMID 37209277]; IL6 [PMID 37209277]; JAK2 [PMID 37209277]; STAT3 [PMID 37209277]; TNF [PMID 37209277].
REG3A controls expression of BAX [PMID 37209277]; BCL2 [PMID 37209277].
REG3A is affected by 5-iodotubercidin [PMID 26953159]; 7,8-dihydroxycoumarin [PMID 37209277]; CGP 52608 [PMID 28238834]; butanal [PMID 26079696]; doxorubicin [PMID 29803840]; gemcitabine [PMID 16570353]; lipopolysaccharide [PMID 19095652, 20382864, 24256734, 37209277]; zoledronic acid [PMID 24714768].
REG3A is in a complex with RORA.